Pathway: molybdopterin biosynthesis
Organism: Yersinia pseudotuberculosis serotype IB (strain PB1/+)

Class: Cofactor biosynthesis

Member: Cyclic pyranopterin monophosphate synthase, gene moaC (YPTS_1271), UniProt B2K8U0, EC 4.6.1.17
  (8S)-3',8-cyclo-7,8-dihydroguanosine 5'-triphosphate = cyclic pyranopterin phosphate + diphosphate [RHEA:49580]
  Function: Catalyzes the conversion of (8S)-3',8-cyclo-7,8-dihydroguanosine 5'-triphosphate to cyclic pyranopterin monophosphate (cPMP).
  Evidence for the pathway: by sequence model
